Organism: Homo sapiens

Complexes listed under this subunit:
[this subunit] x2 [PDB; PDB:9evj, PDB:9evk, PDB:9evl]

Subunit: COLGALT1